Relations of Homo sapiens DEFB114 in Comparative Toxicogenomics Database, through Pathway Commons

DEFB114 is affected by aflatoxin B1 [PMID 27153756]; valproic acid [PMID 29154799].